Target: CACHD1
Organism: Homo sapiens
Identifier: Q5VU97
Protein name: VWFA and cache domain-containing protein 1

Regulation collected from pathway and interaction resources:
Signalling regulators without a cited paper, each acts on CACHD1: ECM1, HHIPL2, LTA [EMBRACE, Fantom5, STRING, iTALK]
Binding partners, no direction known: RANBP10 [HPRD, SPIKE; PMID 12421765, 17145710]; XAB2 [HPRD, SPIKE; PMID 12421765, 17145710]; ZMIZ1 [HPRD, SPIKE; PMID 12421765, 17145710]

Intercellular roles and location: cell surface, intracellular, ion channel, plasma membrane transmembrane, transmembrane, transmembrane predicted, transporter